EC 4.2.1.10: 3-dehydroquinate dehydratase (BRENDA) (part 7 of 7)
Reaction: 3-dehydroquinate = 3-dehydroshikimate + H2O

Renaturation:
- at 0.5 mM guanidinium chloride the enzyme dissociates into trimeric units with little or no change in the secondary or tertiary structure and a 15% loss of activity. At higher concentrations the enzyme undergoes sharp unfolding transitions. When the concentration is lowered from 6M to 0.55 M the enzyme refolds in an efficient manner to form trimeric units with more than 75% regain of activity; Streptomyces coelicolor [Price 1999]
- at 0.5 mM guanidinium chloride the enzyme dissociates into trimeric units with little or no change in the secondary or tertiary structure and a 55% increase of activity. At higher concentrations the enzyme undergoes sharp unfolding transitions. When the concentration is lowered from 6 M to 0.55 M the enzyme refolds in an efficient manner to form trimeric units with less than 35% regain of activity; Mycobacterium tuberculosis [Price 1999]

Application:
- analysis (development of a high-throughput method of DHQase activity assay); Escherichia coli [Liu 2015]
- drug development (absence of the shikimate patway from humans makes the enzymes of this pathway potential drug targets); Mycobacterium tuberculosis [Dias 2011]
- drug development (the absence of DHQD in humans and its essentiality in many pathogenic bacteria make the enzyme a target for the development of nontoxic antimicrobials and design of type I DHQD inhibiting molecules); Salmonella enterica [Light 2011a]
- drug development (the enzyme is an attractive target for the development of new antimicrobials and herbicides); Mycobacterium tuberculosis, Streptomyces coelicolor, Helicobacter pylori [Paz 2011]
- medicine (dehydroquinase is a target for the development of new antibiotics); Helicobacter pylori [Sanchez-Sixto 2008]
- medicine (dehydroquinate synthase is a target for microbial agents, anti-parasitic agents and herbicides); Helicobacter pylori [Liu 2008]

Names used:
- cf. EC 1.1.1.25; Nicotiana tabacum [Ding 2007]
- 3-dehydroquinase; Aquifex aeolicus [Devi 2013]
- 3-dehydroquinate dehydratase; Archaeoglobus fulgidus, Gluconobacter oxydans, Aquifex aeolicus [Smith 2008, Adachi 2008, Shinagawa 2010, Nishikura-Imamura 2014, Devi 2013]
- 3-dehydroquinate dehydratase /shikimate dehydrogenase isoform 1; Nicotiana tabacum [Ding 2007]
- 3-dehydroquinate dehydratase /shikimate dehydrogenase isoform 2; Nicotiana tabacum [Ding 2007]
- 3-dehydroquinate dehydratase/shikimate dehydrogenase; Nicotiana tabacum, Spirogyra varians [Ding 2007, Han 2009]
- 3-DHQase; Aquifex aeolicus [Devi 2013]
- AfDQ; Archaeoglobus fulgidus [Smith 2008]
- aroD; Helicobacter pylori, Mycobacterium tuberculosis, Clostridioides difficile, Salmonella enterica subsp. enterica serovar Typhi [Blanco 2014, Ratia 2014, Maneiro 2014, Tizon 2015]
- AroQ; Gluconobacter oxydans, Helicobacter pylori, Mycobacterium tuberculosis [Nishikura-Imamura 2014, Lence 2018]
- bifunctional 3-dehydroquinate dehydratase/shikimate dehydrogenase, chloroplast; Arabidopsis thaliana [Singh 2006]
- dehydroquinase; Archaeoglobus fulgidus, Helicobacter pylori, Streptomyces coelicolor, Mycobacterium tuberculosis [Smith 2008, Sanchez-Sixto 2008, Blomberg 2009, Dias 2011, Tran 2011]
- dehydroquinate dehydratase; Salmonella enterica, Clostridioides difficile [Light 2011a, Light 2011b, Ratia 2014]
- dehydroquinate dehydratase II; Mycobacterium tuberculosis [Miranda 2021]
- dehydroquinate dehydratase-shikimate dehydrogenase; Arabidopsis thaliana [Singh 2006]
- dehydroquinate synthase; Helicobacter pylori [Liu 2008]
- DHD/SHD; Nicotiana tabacum [Ding 2007]
- DHQ-SDH; Arabidopsis thaliana [Singh 2006]
- DHQ-SDH protein; Arabidopsis thaliana [Singh 2006]
- DHQ/SDH (bifunctional 3-dehydroquinate dehydratase/shikimate dehydrogenase); Spirogyra varians [Han 2009]
- DHQ1; Salmonella enterica subsp. enterica serovar Typhi [Maneiro 2014]
- DHQ2; Helicobacter pylori, Mycobacterium tuberculosis, Streptomyces coelicolor [Prazeres 2009, Prazeres 2010, Peon 2010, Paz 2011, Coderch 2014, Blanco 2014, Maneiro 2014, Peon 2017]
- DHQase; Helicobacter pylori, Streptomyces coelicolor, Mycobacterium tuberculosis, Gluconobacter oxydans, Pseudomonas aeruginosa [Stewart 2008, Blomberg 2009, Tran 2011, Nishikura-Imamura 2014, Reiling 2014]
- DHQase I; Spirogyra varians [Han 2009]
- DHQase II; Mycobacterium tuberculosis [Miranda 2021]
- DHQase-SORase; Arabidopsis thaliana [Singh 2006]
- DHQD; Salmonella enterica, Clostridioides difficile [Light 2011a, Light 2011b, Light 2014, Yao 2012, Ratia 2014, Light 2013]
- DHQS; Helicobacter pylori [Liu 2008]
- DQD; Gluconobacter oxydans [Adachi 2008, Shinagawa 2010]
- EC 4.2.1.10; Mycobacterium tuberculosis, Streptomyces coelicolor [Payne 2007]
- EcDQD/SDH1; Eucalyptus camaldulensis [Tahara 2020]
- EcDQD/SDH2; Eucalyptus camaldulensis [Tahara 2020]
- mDQD; Gluconobacter oxydans [Shinagawa 2010]
- membrane-bound 3-dehydroquinate dehydratase; Gluconobacter oxydans [Shinagawa 2010]
- MtDHQase; Mycobacterium tuberculosis [Dias 2011]
- NtDHD/SHD-1; Nicotiana tabacum [Ding 2007]
- NtDHD/SHD-2 (cytosolic isoenzyme); Nicotiana tabacum [Ding 2007]
- pDQD (periplasmic 3-dehydroquinate dehydratase); Gluconobacter oxydans [Adachi 2008]
- sDQD (soluble, cytoplasmic 3-dehydroquinate dehydratase); Gluconobacter oxydans [Adachi 2008]
- SVCR3; Spirogyra varians [Han 2009]
- type I 3-dehydroquinate dehydratase; Aquifex aeolicus [Devi 2013]
- Type I dehydroquinase; Salmonella enterica subsp. enterica serovar Typhimurium, Salmonella enterica subsp. enterica serovar Typhi [Le Sann 2004, Frederickson 2004, Toscano 2007]
- type I dehydroquinate dehydratase; Salmonella enterica, Clostridioides difficile [Light 2011a, Light 2011b, Light 2014, Yao 2012, Light 2013]
- type I DHQD; Salmonella enterica, Clostridioides difficile [Light 2011a, Light 2011b]
- type II 3-dehydroquinate dehydratase; Gluconobacter oxydans [Nishikura-Imamura 2014]
- Type II dehydroquinase; Helicobacter pylori, Aspergillus nidulans, Mycobacterium tuberculosis, Streptomyces coelicolor [Robinson 2006, Le Sann 2004, Frederickson 2004, Toscano 2007, Prazeres 2007, Prazeres 2009, Blomberg 2009, Prazeres 2010, Peon 2010, Paz 2011, Tran 2010, Coderch 2014, Blanco 2014]
- Type II DHQase; Mycobacterium tuberculosis, Streptomyces coelicolor, Helicobacter pylori [Tran 2010]

Organism:
- 168 [Warburg 1984]
- type II dehydroquinase [Hawkins 1993]

References:
[Warburg 1984] Warburg, R.J.; Mahler, I.; Tipper, D.J.; Halvorson, H.O. Cloning the Bacillus 168 aroC gene encoding dehydroquinase (1984), Gene, 32, 57-66.
[Hawkins 1993] Hawkins, A.R.; Moore, J.D.; Adeokun, A.M. Characterization of the 3-dehydroquinase domain of the pentafunctional AROM protein, and the quinate dehydrogenase from Aspergillus nidulans, and the overproduction of the type II 3-dehydroquinase from Neurospora crassa (1993), Biochem. J., 296, 451-457.
[Price 1999] Price, N.C.; Boam, D.J.; Kelly, S.M.; Duncan, D.; Krell, T.; Gourley, D.G.; Coggins, J.R.; Virden, R.; Hawkins, A.R. The folding and assembly of the dodecameric type II dehydroquinases (1999), Biochem. J., 338, 195-202.
[Robinson 2006] Robinson, D.A.; Stewart, K.A.; Price, N.C.; Chalk, P.A.; Coggins, J.R.; Lapthorn, A.J. Crystal structures of Helicobacter pylori type II dehydroquinase inhibitor complexes: New Directions for Inhibitor Design (2006), J. Med. Chem., 49, 1282-1290.
[Le Sann 2004] Le Sann, C.; Gower, M.A.; Abell, A.D. Inhibitors of types I and II dehydroquinase (2004), Mini Rev. Med. Chem., 4, 747-756.
[Frederickson 2004] Frederickson, M.; Roszak, A.W.; Coggins, J.R.; Lapthorn, A.J.; Abell, C. (1R,4S,5R)-3-Fluoro-1,4,5-trihydroxy-2-cyclohexene-1-carboxylic acid: the fluoro analogue of the enolate intermediate in the reaction catalyzed by type II dehydroquinases (2004), Org. Biomol. Chem., 2, 1592-1596.
[Stewart 2008] Stewart, K.A.; Robinson, D.A.; Lapthorn, A.J. Type II dehydroquinase: molecular replacement with many copies (2008), Acta Crystallogr. Sect. D, 64, 108-118.
[Singh 2006] Singh, S.A.; Christendat, D. Structure of Arabidopsis dehydroquinate dehydratase-shikimate dehydrogenase and implications for metabolic channeling in the shikimate pathway (2006), Biochemistry, 45, 7787-7796.
[Toscano 2007] Toscano, M.D.; Payne, R.J.; Chiba, A.; Kerbarh, O.; Abell, C. Nanomolar inhibition of type II dehydroquinase based on the enolate reaction mechanism (2007), ChemMedChem, 2, 101-112.
[Payne 2007] Payne, R.J.; Peyrot, F.; Kerbarh, O.; Abell, A.D.; Abell, C. Rational design, synthesis, and evaluation of nanomolar type II dehydroquinase inhibitors (2007), ChemMedChem, 2, 1015-1029.
[Prazeres 2007] Prazeres, V.F.; Sanchez-Sixto, C.; Castedo, L.; Lamb, H.; Hawkins, A.R.; Riboldi-Tunnicliffe, A.; Coggins, J.R.; Lapthorn, A.J.; Gonzalez-Bello, C. Nanomolar competitive inhibitors of Mycobacterium tuberculosis and Streptomyces coelicolor type II dehydroquinase (2007), ChemMedChem, 2, 194-207.
[Ding 2007] Ding, L.; Hofius, D.; Hajirezaei, M.R.; Fernie, A.R.; Boernke, F.; Sonnewald, U. Functional analysis of the essential bifunctional tobacco enzyme 3-dehydroquinate dehydratase/shikimate dehydrogenase in transgenic tobacco plants (2007), J. Exp. Bot., 58, 2053-2067.
[Smith 2008] Smith, N.N.; Gallagher, D.T. Structure and lability of archaeal dehydroquinase (2008), Acta Crystallogr. Sect. F, 64, 886-892.
[Liu 2008] Liu, J.S.; Cheng, W.C.; Wang, H.J.; Chen, Y.C.; Wang, W.C. Structure-based inhibitor discovery of Helicobacter pylori dehydroquinate synthase (2008), Biochem. Biophys. Res. Commun., 373, 1-7.
[Adachi 2008] Adachi, O.; Ano, Y.; Toyama, H.; Matsushita, K. A novel 3-dehydroquinate dehydratase catalyzing extracellular formation of 3-dehydroshikimate by oxidative fermentation of Gluconobacter oxydans IFO 3244 (2008), Biosci. Biotechnol. Biochem., 72, 1475-1482.
[Sanchez-Sixto 2008] Sanchez-Sixto, C.; Prazeres, V.F.; Castedo, L.; Suh, S.W.; Lamb, H.; Hawkins, A.R.; Canada, F.J.; Jimenez-Barbero, J.; Gonzalez-Bello, C. Competitive inhibitors of Helicobacter pylori type II dehydroquinase: synthesis, biological evaluation, and NMR studies (2008), ChemMedChem, 3, 756-770.
[Han 2009] Han, J.; Lee, K.; Yoon, M.; Kang, S.; Kim, G. Cold stress regulation of a bi-functional 3-dehydroquinate dehydratase/shikimate dehydrogenase (DHQ/SDH)-like gene in the freshwater green alga Spirogyra varians (2009), Botanica Marina, 52, 178-185.
[Prazeres 2009] Prazeres, V.; Castedo, L.; Lamb, H.; Hawkins, A.; González-Bello, C. 2-Substituted-3-dehydroquinic acids as potent competitive inhibitors of type II dehydroquinase (2009), ChemMedChem, 4, 1980-1984.
[Blomberg 2009] Blomberg, L.; Mangold, M.; Mitchell, J.; Blumberger, J. Theoretical study of the reaction mechanism of Streptomyces coelicolor type II dehydroquinase (2009), J. Chem. Theory Comput., 5, 1284-1294.
[Prazeres 2010] Prazeres, V.F.; Tizon, L.; Otero, J.M.; Guardado-Calvo, P.; Llamas-Saiz, A.L.; van Raaij, M.J.; Castedo, L.; Lamb, H.; Hawkins, A.R.; Gonzalez-Bello, C. Synthesis and biological evaluation of new nanomolar competitive inhibitors of Helicobacter pylori type II dehydroquinase. Structural details of the role of the aromatic moieties with essential residues (2010), J. Med. Chem., 53, 191-200.
[Dias 2011] Dias, M.V.; Snee, W.C.; Bromfield, K.M.; Payne, R.J.; Palaninathan, S.K.; Ciulli, A.; Howard, N.I.; Abell, C.; Sacchettini, J.C.; Blundell, T.L. Structural investigation of inhibitor designs targeting 3-dehydroquinate dehydratase from the shikimate pathway of Mycobacterium tuberculosis (2011), Biochem. J., 436, 729-739.
[Light 2011a] Light, S.H.; Minasov, G.; Shuvalova, L.; Peterson, S.N.; Caffrey, M.; Anderson, W.F.; Lavie, A. A conserved surface loop in type I dehydroquinate dehydratases positions an active site arginine and functions in substrate binding (2011), Biochemistry, 50, 2357-2363.
[Shinagawa 2010] Shinagawa, E.; Adachi, O.; Ano, Y.; Yakushi, T.; Matsushita, K. Purification and characterization of membrane-bound 3-dehydroshikimate dehydratase from Gluconobacter oxydans IFO 3244, a new enzyme catalyzing extracellular protocatechuate formation (2010), Biosci. Biotechnol. Biochem., 74, 1084-1088.
[Peon 2010] Peon, A.; Otero, J.M.; Tizon, L.; Prazeres, V.F.; Llamas-Saiz, A.L.; Fox, G.C.; van Raaij, M.J.; Lamb, H.; Hawkins, A.R.; Gago, F.; Castedo, L.; Gonzalez-Bello, C. Understanding the key factors that control the inhibition of type II dehydroquinase by (2R)-2-benzyl-3-dehydroquinic acids (2010), ChemMedChem, 5, 1726-1733.
[Tran 2011] Tran, A.; Cergol, K.; West, N.; Randall, E.; Britton, W.; Bokhari, S.; Ibrahim, M.; Lapthorn, A.; Payne, R. Synthesis and evaluation of potent ene-yne inhibitors of type II dehydroquinases as tuberculosis drug leads (2011), ChemMedChem, 6, 262-265.
[Paz 2011] Paz, S.; Tizon, L.; Otero, J.; Llamas-Saiz, A.; Fox, G.; Van Raaij, M.; Lamb, H.; Hawkins, A.; Lapthorn, A.; Castedo, L.; Gonzalez-Bello, C. Tetrahydrobenzothiophene derivatives: conformationally restricted inhibitors of type II dehydroquinase (2011), ChemMedChem, 6, 266-272.
[Light 2011b] Light, S.H.; Minasov, G.; Shuvalova, L.; Duban, M.E.; Caffrey, M.; Anderson, W.F.; Lavie, A. Insights into the mechanism of type I dehydroquinate dehydratases from structures of reaction intermediates (2011), J. Biol. Chem., 286, 3531-3539.
[Tran 2010] Tran, A.; Cergol, K.; Britton, W.; Imran Bokhari, S.; Ibrahim, M.; Lapthorn, A.; Payne, R. Rapid assembly of potent type II dehydroquinase inhibitors via 'click' chemistry (2010), MedChemComm, 1, 271-275.
[Nishikura-Imamura 2014] Nishikura-Imamura, S.; Matsutani, M.; Insomphun, C.; Vangnai, A.S.; Toyama, H.; Yakushi, T.; Abe, T.; Adachi, O.; Matsushita, K. Overexpression of a type II 3-dehydroquinate dehydratase enhances the biotransformation of quinate to 3-dehydroshikimate in Gluconobacter oxydans (2014), Appl. Microbiol. Biotechnol., 98, 2955-2963.
[Devi 2013] Devi, A.S.; Ebihara, A.; Kuramitsu, S.; Yokoyama, S.; Kumarevel, T.; Ponnuraj, K. Crystal structure of type I 3-dehydroquinate dehydratase of Aquifex aeolicus suggests closing of active site flap is not essential for enzyme action (2013), Biochem. Biophys. Res. Commun., 432, 350-354.
[Coderch 2014] Coderch, C.; Lence, E.; Peon, A.; Lamb, H.; Hawkins, A.R.; Gago, F.; Gonzalez-Bello, C. Mechanistic insight into the reaction catalysed by bacterial type II dehydroquinases (2014), Biochem. J., 458, 547-557.
[Light 2014] Light, S.H.; Antanasijevic, A.; Krishna, S.N.; Caffrey, M.; Anderson, W.F.; Lavie, A. Crystal structures of type I dehydroquinate dehydratase in complex with quinate and shikimate suggest a novel mechanism of Schiff base formation (2014), Biochemistry, 53, 872-880.
[Blanco 2014] Blanco, B.; Sedes, A.; Peon, A.; Otero, J.M.; van Raaij, M.J.; Thompson, P.; Hawkins, A.R.; Gonzalez-Bello, C. Exploring the water-binding pocket of the type II dehydroquinase enzyme in the structure-based design of inhibitors (2014), J. Med. Chem., 57, 3494-3510.
[Yao 2012] Yao, Y.; Li, Z.S. New insights into the mechanism of the Schiff base hydrolysis catalyzed by type I dehydroquinate dehydratase from S. enterica: a theoretical study (2012), Org. Biomol. Chem., 10, 7037-7044.
[Ratia 2014] Ratia, K.; Light, S.H.; Antanasijevic, A.; Anderson, W.F.; Caffrey, M.; Lavie, A. Discovery of selective inhibitors of the Clostridium difficile dehydroquinate dehydratase (2014), PLoS ONE, 9, e89356.
[Light 2013] Light, S.H.; Anderson, W.F.; Lavie, A. Reassessing the type I dehydroquinate dehydratase catalytic triad: kinetic and structural studies of Glu86 mutants (2013), Protein Sci., 22, 418-424.
[Reiling 2014] Reiling, S.; Kelleher, A.; Matsumoto, M.; Robinson, G.; Asojo, O. Structure of type II dehydroquinase from Pseudomonas aeruginosa (2014), Acta Crystallogr. Sect. F, 70, 1485-1491 .
[Liu 2015] Liu, C.; Liu, Y.; Sun, Q.; Jiang, C.; Liu, S. Unraveling the kinetic diversity of microbial 3-dehydroquinate dehydratases of shikimate pathway (2015), AMB Express, 5, 007 .
[Maneiro 2014] Maneiro, M.; Peon, A.; Lence, E.; Otero, J.M.; Van Raaij, M.J.; Thompson, P.; Hawkins, A.R.; Gonzalez-Bello, C. Insights into substrate binding and catalysis in bacterial type I dehydroquinase (2014), Biochem. J., 462, 415-424 .
[Peon 2017] Peon, A.; Robles, A.; Blanco, B.; Convertino, M.; Thompson, P.; Hawkins, A.R.; Caflisch, A.; Gonzalez-Bello, C. Reducing the flexibility of type II dehydroquinase for inhibition a fragment-based approach and molecular dynamics study (2017), ChemMedChem, 12, 1512-1524 .
[Tizon 2015] Tizon, L.; Maneiro, M.; Peon, A.; Otero, J.M.; Lence, E.; Poza, S.; van Raaij, M.J.; Thompson, P.; Hawkins, A.R.; Gonzalez-Bello, C. Irreversible covalent modification of type I dehydroquinase with a stable Schiff base (2015), Org. Biomol. Chem., 13, 706-716 .
[Lence 2018] Lence, E.; van der Kamp, M.W.; Gonzalez-Bello, C.; Mulholland, A.J. QM/MM simulations identify the determinants of catalytic activity differences between type II dehydroquinase enzymes (2018), Org. Biomol. Chem., 16, 4443-4455 .
[Tahara 2020] Tahara, K.; Nishiguchi, M.; Funke, E.; Miyazawa, S.I.; Miyama, T.; Milkowski, C. Dehydroquinate dehydratase/shikimate dehydrogenases involved in gallate biosynthesis of the aluminum-tolerant tree species Eucalyptus camaldulensis (2020), Planta, 253, 3 .
[Miranda 2021] Miranda, P.H.S.; Lourenco, E.M.G.; Morais, A.M.S.; de Oliveira, P.I.C.; Silverio, P.S.S.N.; Jordao, A.K.; Barbosa, E.G. Molecular modeling of a series of dehydroquinate dehydratase type II inhibitors of Mycobacterium tuberculosis and design of new binders (2021), Mol. Divers., 25, 1-12.